Reaction: Aldehydes + sn-glycero-3-phosphoethanolamine = lysophosphatidylethanolamine P-20:0 + H2O
Not balanced or not checked.
Compounds:
- Aldehydes (MNXM491164; seedM:cpd22319), CHO*, charge 0, SMILES [*]C([H])=O
- sn-glycero-3-phosphoethanolamine (MNXM734941; chebi:143890), C5H14NO6P, charge 0, SMILES [NH3+]CCOP(=O)([O-])OC[C@H](O)CO
- lysophosphatidylethanolamine P-20:0 (MNXM730296; chebi:138551), C7H15NO6P*, charge 0, SMILES [*]/C=C/OC[C@@H](O)COP(=O)(O)OCCN
- H2O (WATER; mnx:WATER), H2O, charge 0, SMILES [H]O[H]

The same reaction in each source database:
- ModelSEED: H2O + 1-Alkenylglycerophosphoethanolamines = Glycerophosphoethanolamine + Aldehydes

Names: alkenylglycerophosphoethanolamine hydrolase; 1-(1-alkenyl)-sn-glycero-3-phosphoethanolamine aldehydohydrolase; 3.3.2.5-RXN.c
EC numbers: 3.3.2.5 (Transferred entry: 3.3.2.2)
Source identifiers: ModelSEED rxn18023
MetaNetX MNXR174402
